# PD 123177
KEGG compound C15552

Properties
- Formula: C29H28N4O3
- Exact mass: 480.2161
- Mol weight: 480.56

Pathways
- Angiotensin receptor and endothelin receptor antagonists (map07229)

Cross-references
- CAS: 114785-12-5
- PubChem: 17396544
- ChEBI: 79978
- NIKKAJI: J386.726I
